Possible Homo sapiens genes, matched automatically to the figure's text: TLR4, IRAK4, TRAF6, TAB1, TAB3, TAB2, TRAF3, TBK1, IRF3, MYD88, TIRAP

Caption: TLR4 signaling pathway. Upon ligand recognition, TLR4 forms homodimers and signals through MyD88-dependent and MyD88-independent pathways. In early phase of TLR4 activation, MyD88-dependent pathways begins with TIRAP and MyD88 recruitment to TLR4 and subsequently assembly with TRAF6, IRAK1 and IRAK4. TRAF6 associates with the complex formed by TAB1, TAB2, TAB3 and TAK1. Once activated, TAK1 mediates the phosphorylation of the IKK complex (IKKα, IKKβ, and IKKγ), which phosphorylates the inhibitory subunit IkB, resulting in nuclear NFκB translocation and proinflammatory genes expression. Besides activating NFκB, TAK1 also phosphorylates and activates MAP kinases (ERK, Jnk, p38) to further reinforce the proinflammatory cytokines expression. MyD88-independent pathway requires the recruitment of TRIF and TRAM to TLR4 after its internalization in endosomes. The subsequent association with RIP1 and TRAF6 converges in the activation pathway of NFκB in a late phase of TLR4 activation. TRAF3 activates IRF3 through IKKε and TBK1, inducing transcription of type I interferons and IFN-inducible genes. Created with BioRender.com.
Paper: Toll-Like Receptors in Acute Kidney Injury. Cristina Vázquez-Carballo, et al. Int J Mol Sci. 2021 Jan;22(2):816. PMC7830297, F1
Pathway figure: TLR4 signaling pathway
